Organism: Homo sapiens
Source: MitoCarta3.0 (Rath et al. 2021, PMID:33174596)

Members (5):
- NLRX1 (NLR family member X1): (matrix)
- IFI27 (interferon alpha inducible protein 27): (membrane)
- MAVS (mitochondrial antiviral signaling protein): (outer membrane)
- ACOD1 (aconitate decarboxylase 1): (matrix)
- C1QBP (complement C1q binding protein): (matrix)

Mitochondrial pathway: Immune response
Parent terms: is a Signaling
